Pathway: anthocyanin biosynthesis
Organism: Solanum lycopersicum (Tomato) (Lycopersicon esculentum)

Class: Pigment biosynthesis

Member: Dihydroflavonol 4-reductase, UniProt P51107, EC 1.1.1.219, 1.1.1.234
  a (2R,3S,4S)-leucoanthocyanidin + NADP(+) = a (2R,3R)-dihydroflavonol + NADPH + H(+) [RHEA:54444]
  (2S)-flavan-4-ol + NADP(+) = (2S)-flavanone + NADPH + H(+) [RHEA:11228]
